COL8A2: pathway-derived functional interactions
Reactome functional interaction network. Organism: Homo sapiens.

COL8A2 acts on [catalysis, same complex] FYN.
COL8A2 is acted on by [catalysis, same complex, shared input] PTK2, PTK2B.
COL8A2 is acted on by [catalysis] CRTAP, P3H1, PPIB.
COL8A2 is functionally linked, without direction, to [same complex, shared input] ACTB, ACTBL2, ACTG1, ACTN1, ACTN2, ACTN4, CAV1, COL8A1, DMBT1, FLNA, FLNB, ITGA1, ITGA10, ITGA11, ITGA2, ITGA2B, ITGA3, ITGA4, ITGA5, ITGA6, ITGA7, ITGA8, ITGA9, ITGAD, ITGAE, ITGAL, ITGAM, ITGAV, ITGAX, ITGB1, ITGB2, ITGB4, ITGB5, ITGB6, ITGB7, ITGB8, ITGBL1, SERPINH1, VCL.
COL8A2 is functionally linked, without direction, to [same complex] FN1, LAMA1, LAMA2, LAMA3, LAMA4, LAMA5, LAMB1, LAMB2, LAMB3, LAMB4, LAMC1, LAMC2, LAMC3, NTN4.
COL8A2 is functionally linked, without direction, to [shared input] LIMS1, PARVA, PARVB.